MNXR173234: L-Arabitol:NADP+ 1-oxidoreductase

Reaction: H(+) + beta-L-arabinofuranose + NADPH = NADP(+) + L-arabinitol
Mass and charge balanced.
EC numbers: 1.1.1.21 (aldose reductase)

The same reaction in each source database:
- ModelSEED rxn15240 (L-Arabitol:NADP+ 1-oxidoreductase; R01759): NADP + L-Lyxitol = NADPH + H+ + beta-L-Arabinose
